Reaction: Acceptor + cis-Dec-5-enoyl-CoA <-> Reduced acceptor + trans,cis-2,5-Decadienoyl-CoA (SABIO-RK)

Bos taurus: medium-chain-acyl-CoA dehydrogenase (EC 1.3.8.7), ACADM (Q3SZB4). Source: Purification and Properties of Acyl Coenzyme A Dehydrogenases from Bovine Liver. Formation of 2-trans,4-cis-decadienoyl Coenzyme A (PMID 6546382).
  - cis-Dec-5-enoyl-CoA + Acceptor => trans,cis-2,5-Decadienoyl-CoA + Reduced acceptor; tissue liver; pH 8, 30 °C; Km(cis-Dec-5-enoyl-CoA) 3e-06 M, concentration(cis-Dec-5-enoyl-CoA) 1e-06 to 0.0001 M, Vmax 1.05e-05 katal g^-1
Bos taurus: long-chain-acyl-CoA dehydrogenase (EC 1.3.8.8). Source: Purification and Properties of Acyl Coenzyme A Dehydrogenases from Bovine Liver. Formation of 2-trans,4-cis-decadienoyl Coenzyme A (PMID 6546382).
  - Acceptor + cis-Dec-5-enoyl-CoA => Reduced acceptor + trans,cis-2,5-Decadienoyl-CoA; tissue liver; pH 8, 30 °C; Km(cis-Dec-5-enoyl-CoA) 0.0002 M, concentration(cis-Dec-5-enoyl-CoA) 0.0001 to 0.01 M, Vmax 0.0005183 katal g^-1